Enpp5 (MGI:MGI:1933830)
Organism: Mus musculus
Type: Gene Ontology causal activity model

Annotated activities:
- Enpp5 has dinucleotide phosphatase activity [sequence alignment: PMID 11027689]
- Enpp5 acts causally upstream of or within nucleotide catabolic process [sequence alignment: PMID 11027689]
Other statements:
- Enpp5 (located in plasma membrane) [sequence alignment: PMID 11027689]